# L-seryl-tRNA(Sec) kinase (gene PSTK, UniProt Q8IV42, HMDBP08802, locus 10q26.13); also called O-phosphoseryl-tRNA(Sec) kinase

Organism: Homo sapiens
EC: 2.7.1.164
General function: Involved in ATP binding
Specific function: Specifically phosphorylates seryl-tRNA(Sec) to O- phosphoseryl-tRNA(Sec), an activated intermediate for selenocysteine biosynthesis
Domains: KTI12 (PF08433)

## Associated metabolites
Magnesium

## References
PMID 14702039, PMID 15489334